MNXR132618: reaction in the MetaNetX namespace

Reaction: cdc2k-P (MNXM163772) + cyclin (MNXM164691) = p-cyclin_cdc2-p (MNXM163878)
Not balanced or not checked.

The same reaction in each source database:
- SABIO-RK 14094: cdc2k-P + cyclin = p-cyclin_cdc2-p
